UDP-β-L-arabinose biosynthesis II (from β-L-arabinose) (MetaCyc pathway)

6 reactions in ModelSEED biochemistry, ordered through shared intermediates.

1. ATP + beta-L-Arabinose <=> ADP + H+ + beta-L-Arabinose 1-phosphate
  ATP:L-arabinose 1-phosphotransferase, rxn15234; EC 2.7.1.46; dG'0 -2.5 +/- 0.5 kcal/mol (eQuilibrator)
2. UTP + H+ + beta-L-Arabinose 1-phosphate <=> PPi + UDP-L-arabinose
  UTP:beta-L-arabinose-1-phosphate uridylyltransferase, rxn06306; EC 2.7.7.64; dG'0 0.6 +/- 1.5 kcal/mol (dGPredictor)
3. ATP + alpha-L-Arabinose <=> ADP + H+ + beta-L-Arabinose 1-phosphate
  ATP:L-arabinose 1-phosphotransferase, rxn15235; EC 2.7.1.46; dG'0 -2.5 +/- 0.5 kcal/mol (eQuilibrator)
4. UTP + H+ + beta-L-Arabinose 1-phosphate <=> PPi + UDP-L-ARABINOSE
  RXN-7401.c, rxn24286; EC 2.7.7.37; dG'0 -3.0 +/- 0.5 kcal/mol (eQuilibrator)
5. ATP + L-ARABINOSE <=> ADP + H+ + beta-L-Arabinose 1-phosphate
  L-arabinokinase (phosphorylating), rxn20000; EC 2.7.1.46; dG'0 -3.0 +/- 0.5 kcal/mol (eQuilibrator)
6. ATP + beta-L-arabinopyranose <=> ADP + H+ + beta-L-Arabinose 1-phosphate
  L-arabinokinase (phosphorylating), rxn36751; EC 2.7.1.46; dG'0 -1.1 +/- 0.4 kcal/mol (eQuilibrator)

Classes: UDP-sugar Biosynthesis; Sugar Nucleotide Biosynthesis; Sugar Biosynthesis; Carbohydrate Biosynthesis